ZNF32-AS3 (Homo sapiens): relations recorded in Comparative Toxicogenomics Database

ZNF32-AS3 is affected by benzo[a]pyrene [PMID 30157460]; benzo[e]pyrene [PMID 30157460]; methapyrilene [PMID 30157460].